A drug

Properties:
- Formula: C22H19ClN4O5
- Exact mass: 454.1044
- Mol weight: 454.86

Efficacy:
- Antineoplastic, Angiogenesis inhibitor, Receptor tyrosine kinase inhibitor

Targets:
- VEGFR1 (FLT1)
- VEGFR2 (KDR)
- VEGFR3 (FLT4)

Pathways of the targets:
- MAPK signaling pathway (hsa04010)
- VEGF signaling pathway (hsa04370)
- Pathways in cancer (hsa05200)

Metabolism:
- Enzyme: CYP3A4

Interactions:
- Drug interaction

Class:
- Antineoplastic
- DG01918  Tyrosine kinase inhibitor
- DG01917  Receptor tyrosine kinase inhibitor
- DG03203  VEGFR inhibitor
- Metabolizing enzyme substrate
- DG01633  CYP3A/CYP3A4 substrate
- DG02913  CYP3A4 substrate

Name of this drug: Tivozanib (USAN/INN)
KEGG drug D09683

Classification:
- Anatomical Therapeutic Chemical (ATC) classification > L ANTINEOPLASTIC AND IMMUNOMODULATING AGENTS > L01 ANTINEOPLASTIC AGENTS > L01E PROTEIN KINASE INHIBITORS > L01EK Vascular endothelial growth factor receptor (VEGFR) tyrosine kinase inhibitors > L01EK03 Tivozanib
- Drug groups > Antineoplastic > DG01918  Tyrosine kinase inhibitor > DG01917  Receptor tyrosine kinase inhibitor > DG03203  VEGFR inhibitor > DG01375  Tivozanib
- Drug groups > Metabolizing enzyme substrate > DG01633  CYP3A/CYP3A4 substrate > DG02913  CYP3A4 substrate > DG01375  Tivozanib
- Target-based classification of drugs > Protein kinases > Receptor tyrosine kinases (RTK) > VEGFR family > VEGFR1 (FLT1)
- Target-based classification of drugs > Protein kinases > Receptor tyrosine kinases (RTK) > VEGFR family > VEGFR2 (KDR)
- Target-based classification of drugs > Protein kinases > Receptor tyrosine kinases (RTK) > VEGFR family > VEGFR3 (FLT4)
- Drug metabolizing enzymes and transporters [br08309.html] > Drug metabolizing enzymes

Comment:
- ATC code: L01EK03
- Chemical structure group: DG01375
- Product (DG01375): D10190<US>

Cross-references:
- CAS: 475108-18-0
- PubChem: 124490423
- PDB-CCD: AV9[PDBj]
- LigandBox: D09683
